Category: vps10r
Organism: Homo sapiens
Source: Surfaceome, functional category of intercellular communication
Parent category: receptor

Members (2):
- SORCS1, SORCS2